Overall view of HA roles in the cancer metabolic pathway
Hyaluronan: Metabolism and Function. Takashi Kobayashi, et al. Biomolecules. 2020 Nov;10(11):1525. PMC7695009, Figure 5

Overall view of HA roles in the cancer metabolic pathway. Cancer cells exhibit a high rate of glucose consumption for intracellular energy metabolism and macromolecule biosynthesis. Elevated HA biosynthesis accelerates the HBP along with a metabolic shift towards glycolysis. The enhanced HBP flux subsequently activates HIF-1 signaling, which is responsible for glycolytic enhancement. HIF-1 regulates the expression of key glycolytic enzymes such as pyruvate kinase (PK), 6-phosphofructo-1-kinase (PFK-1), 6-phosphofructo-2-kinase/fructose-2,6-bisphosphatase 2 and 3 (PFKFB2/3), pyruvate dehydrogenase kinase 1 (PDK1), and LDH []. As a consequence of the Warburg effect, the lactate is exported to the extracellular space via MCT1 and MCT4 and generates an acidic tumor microenvironment. HA-CD44 interactions promote the localization of EMMPRIN (CD147), MCT1, and MCT4 in the plasma membrane to efflux lactate. HA forms a HA-rich TME to facilitate monocyte/macrophage infiltration and cancer progression. OGA; O-GlcNAcase, OGT; O-GlcNAc transferase, OXPHOS; oxidative phosphorylation, PDH; pyruvate dehydrogenase.

Possible Homo sapiens genes, matched automatically to the figure's text: PFKFB2, OGT, OGA, PDK1, CD44
